MNXR99816: Beta-N-acetylglucosaminylglycopeptide beta-1,4-galactosyltransferase, Golgi

Reaction: UDP + Keratan sulfate II biosynthesis, precursor 7 = UDP-alpha-D-galactose + Keratan sulfate II biosynthesis, precursor 6
Not balanced or not checked.
Compounds:
- UDP (MNXM1102128; chebi:58223), C9H11N2O12P2, charge -3, SMILES O=C1C=CN([C@@H]2O[C@H](COP(=O)([O-])OP(=O)([O-])[O-])[C@@H](O)[C@H]2O)C(=O)N1
- Keratan sulfate II biosynthesis, precursor 7 (MNXM12021; biggM:ksii_core2_pre7)
- UDP-alpha-D-galactose (MNXM1104754; chebi:66914), C15H22N2O17P2, charge -2, SMILES O=C1C=CN([C@@H]2O[C@H](COP(=O)([O-])OP(=O)([O-])O[C@H]3O[C@H](CO)[C@H](O)[C@H](O)[C@H]3O)[C@@H](O)[C@H]2O)C(=O)N1
- Keratan sulfate II biosynthesis, precursor 6 (MNXM12019; biggM:ksii_core2_pre6)

The same reaction in each source database:
- BiGG G14T4g (Beta-N-acetylglucosaminylglycopeptide beta-1,4-galactosyltransferase, Golgi): H+ + Keratan sulfate II biosynthesis, precursor 7 + UDP C9H11N2O12P2 = UDPgalactose + Keratan sulfate II biosynthesis, precursor 6
